Pathway: GMP biosynthesis
Organism: Streptomyces avermitilis (strain ATCC 31267 / DSM 46492 / JCM 5070 / NBRC 14893 / NCIMB 12804 / NRRL 8165 / MA-4680)

Class: Purine metabolism

Sub-pathway: GMP from XMP (L-Gln route)
Step 1 of 1: GMP synthase [glutamine-hydrolyzing], gene guaA (SAV_3479), UniProt Q82HM9, EC 6.3.5.2
  XMP + L-glutamine + ATP + H2O = GMP + L-glutamate + AMP + diphosphate + 2 H(+) [RHEA:11680]
  Evidence for the pathway: by sequence model
